Methylglyoxal Metabolism in an organism that the file does not name
Subsystem of OptFlux repository model iCA1273, a genome-scale metabolic model of an organism that the file does not name. It holds 8 reactions and 8 genes.

1. Aminoacetoneoxygen oxidoreductase deaminating flavin containing, EC 1.4.3.21, 1.4.3.4, 1.4.3.6
   Aminoacetone + H2O + O2 -> Hydrogen peroxide + Methylglyoxal + Ammonium  (cytosol)

2. aldose reductase methylglyoxal, EC 1.1.1, 1.1.1.-
   H+ + Methylglyoxal + Nicotinamide adenine dinucleotide phosphate reduced -> Acetol + NADP+  (cytosol)
   Genes: ECW_m3283 or ECW_m0204 or ECW_m1950 or ECW_m3274

3. glyoxalase III, EC 4.2.1.130
   H2O + Methylglyoxal -> H+ + D Lactate  (cytosol)

4. D LactaldehydeNAD 1 oxidoreductase, EC 1.1.1.78, 1.1.1.79
   H+ + Methylglyoxal + Nicotinamide adenine dinucleotide reduced -> D Lactaldehyde + NAD+  (cytosol)
   Genes: ECW_m4302

5. lacaldehyde reductase R propane 1 2 diol forming, EC 1.1.1.77
   H+ + D Lactaldehyde + Nicotinamide adenine dinucleotide reduced <-> R Propane 1 2 diol + NAD+  (cytosol)

6. lactoylglutathione lyase, EC 4.4.1.5
   Reduced glutathione + Methylglyoxal -> R S Lactoylglutathione  (cytosol)
   Genes: ECW_m1818

7. hydroxyacylglutathione hydrolase, EC 3.1.2.6
   H2O + R S Lactoylglutathione -> Reduced glutathione + H+ + D Lactate  (cytosol)
   Genes: ECW_m0209

8. methylglyoxal synthase, EC 4.2.3.3
   Dihydroxyacetone phosphate -> Methylglyoxal + Phosphate  (cytosol)
   Genes: ECW_m1073

Genes: ECW_m3283, ECW_m0204, ECW_m1950, ECW_m3274, ECW_m0209, ECW_m4302, ECW_m1818, ECW_m1073